Pathway figure: Significant networks from Ingenuity Pathway Analysis
Paper: Evaluation of radiogenomics for risk stratification of intracranial aneurysms: a pilot study. Sricharan S. Veeturi, et al. Neuroradiology. 2025 Jul 15;67(9). PMC12546524, F2
Automatic matches of the figure's words to Homo sapiens gene names (unchecked): AN, HEY, SLC2A14, LMCD1, VSIG4

Caption: Significant networks from Ingenuity Pathway Analysis. A This top network was constructed using the DEGs identified in the symptomatic analysis. The network reflects dense signaling between collagens, TGF beta, and MMP. B This was the most significant network generated with the DEGs identified in the PHASES analysis. Many signaling pathways in this network are evident between defensins, cytokines, and the DEGs
